# FACT complex
Organism: Saccharomyces cerevisiae S288C
Source: CYC2008 curated catalogue

Subunits:
1. POB3
2. SPT16

Method: Co-purification
References: PMID 9705338